Type: small molecule
Organism: Homo sapiens

Curated causal relations that act on it:
- 80S_cytosolic_ribosome (complex: messenger RNA, 40S cytosolic small ribosomal subunit, 60S cytosolic large ribosomal subunit) up-regulates the quantity of [this small molecule] by chemical modification.
  Evidence (PMID 20025795; Homo sapiens): In the initial binding state, referred to as A/T state, this aa-tRNA is in a ternary complex with the GTPase EF-Tu (eEF1A in eukaryotes) and GTP. When a Watson–Crick codon–anticodon match is recognized by the ribosome, a signal is transmitted to EF-Tu that triggers GTP hydrolysis and thereby causes the dissociation of EF-Tu from the ribosome. The subsequent accommodation of the 3′ acceptor arm of the tRNA in the PTC of the large subunit leads to a rapid [this small molecule] bond transfer

Regulated entity: peptide
Identifier: CHEBI:16670